TRIM58 (Homo sapiens): relations recorded in Comparative Toxicogenomics Database

TRIM58 is affected by N-methyl-4-phenylpyridinium [PMID 24810058]; S-(1,2-dichlorovinyl)-L-cysteine [PMID 35811015]; atrazine [PMID 22378314]; benzo[a]pyrene [PMID 27901495]; copper(II) sulfate [PMID 19549813]; cyclosporin A [PMID 27989131]; diallyl trisulfide [PMID 34995734]; lead(0) [PMID 31636367]; lipopolysaccharide [PMID 35811015]; rotenone [PMID 29955902]; silicon dioxide [PMID 23806026]; sodium arsenite [PMID 34032870]; sunitinib [PMID 31533062].